A compound

Properties:
* Formula: C5H8O5
* Exact mass: 148.0372
* Mol weight: 148.11

Reactions:
* this compound <=> Pyruvate + Glycolaldehyde (R01784, EC 4.1.2.18)
* this compound <=> 2,5-Dioxopentanoate + H2O (R02278, EC 4.2.1.43)
* L-Arabinonate <=> this compound + H2O (R02522, EC 4.2.1.25)
* L-Lyxonate <=> this compound + H2O (R12761, EC 4.2.1.176)

Pathways:
* Ascorbate and aldarate metabolism (map00053)
* Metabolic pathways (map01100)

Classification:
* Lipids > FA  Fatty acyls > FA01 Fatty Acids and Conjugates > FA0105 Hydroxy fatty acids

The compound described above: 2-Dehydro-3-deoxy-L-arabinonate
KEGG compound C00684
Also called: 2-Dehydro-3-deoxy-L-pentonate; 2-Dehydro-3-deoxy-L-arabinonic acid

Cross-references:
* PubChem: 3953
* ChEBI: 17647
* LIPIDMAPS: LMFA01050476
* J-GLOBAL: J1.965.899F
